Variant: THBD mutation
KEGG variant 7056v1, Homo sapiens
Type: Loss of function
Gene: THBD  thrombomodulin precursor

Variations:
  mutations; OmimVar: 188040

Networks:
  Coagulation cascade (nt06514)

Diseases:
  Inherited thrombophilia (H00223)

References:
  Zhang Y et al. The genetics of venous thromboembolism: a systematic review of thrombophilia families. J Thromb Thrombolysis 51:359-369 (2021) doi:10.1007/s11239-020-02203-7
  Avila Bernabeu AI et al. Atypical Hemolytic Uremic Syndrome: New Challenges in the Complement Blockage Era. Nephron 144:537-549 (2020) doi:10.1159/000508920
